MNXR198449: reaction in the MetaNetX namespace

Reaction: 8-amino-8-demethylriboflavin 5'-phosphate (MNXM1364562) + 2-oxoglutarate (MNXM1368744) + CO2 (MNXM13) + 2 a reduced two electron carrier (MNXM36) = 8-carboxy-8-demethylriboflavin 5'-phosphate (MNXM1364566) + L-glutamate (MNXM741173) + 2 Acceptor (MNXM8975) + H2O (WATER)
Not balanced or not checked.

The same reaction in each source database:
- MetaCyc RXN-18507: 8-carboxy-8-demethylriboflavin 5'-phosphate + L-glutamate + H2O + 2 an oxidized electron carrier => 8-amino-8-demethylriboflavin 5'-phosphate + 2-oxoglutarate + CO2 + 2 a reduced two electron carrier
